Candidate Homo sapiens genes, from OCR of the figure and alias matching: ADAM17, ADAM10, MAML2, MAML3, MAML1, HES1

Caption: Overview of the general mechanisms involved in Notch signaling. The Notch signaling pathway involves adjacent cells, and their communication involves four receptors (Notch 1–4) and five types of ligands (Delta 1, 3, and 4 and Jagged 1 and 2). When the ligand binds to the extracellular domain of the receptor (NECD), two subsequent cleavages occur. First, the metalloprotease complex ADAM 10/17 cuts the NECD from the rest of the receptor (S2 cleavage), followed by the S3 cleavage mediated by the γ-secretase complex. This proteolysis leads to the detachment of the intracellular domain (NICD) from the transmembrane domain (TMD) and its translocation into the nucleus. Once inside the nucleus (right), it attaches to the CSL, a DNA binding protein, together with other co-activator (Co-A) factors like Mastermind-like proteins (MAML 1–3), and activates the transcription and translation of target genes. On the other hand, when the NICD is not released from the membrane, co-repressors (Co-R) attach to the CSL protein and inhibit the activation of the target genes
Paper: Notch and Hedgehog Signaling Unveiled: Crosstalk, Roles, and Breakthroughs in Cancer Stem Cell Research. Sabina Iluta, et al. Life (Basel). 2025 Feb;15(2). PMC11856057, F1
Pathway figure: General mechanisms involved in Notch signaling
